# GM3-NeuGc
KEGG glycan G00258
Also called: (Gal)1 (Glc)1 (Neu5Gc)1 (Cer)1

[Properties]
  Mass: 631.5 (Cer)
  Composition: (Gal)1 (Glc)1 (Neu5Gc)1 (Cer)1

[Classification]
  Cancer-associated carbohydrates [br08441.html] > Glycosphingolipid

[Cross-references]
  CCSD
  :
  210
  252
  253
  7525
  8271
  8496
  8654
  9151
  10037
  10295
  11168
  11661
  13655
  14498
  15868
  16046
  16277
  16684
  17094
  18453
  19022
  20732
  20750
  21067
  21716
  22089
  22291
  23157
  23874
  24101
  24103
  24986
  25405
  25432
  25444
  25499
  25525
  25867
  26025
  26069
  26316
  27660
  29396
  30082
  30648
  30739
  30773
  32880
  33240
  33824
  34857
  35154
  35936
  36174
  36566
  36634
  37076
  40451
  40682
  40804
  42064
  43394
  44715
  44802
  44929
  44986
  45080
  45082
  45083
  45084
  45085
  45086
  45133
  45141
  47208
  47382
  47629
  47664
  47693
  47711
  47724
  47960
  48173
  GlyTouCan:
  G75789AR
  JCGGDB:
  JCGG-STR026525
  GlycoEpitope:
  EP0054
  EP0302
  EP0303
  EP0313
